Reaction: O2 + 2-Deoxy-D-glucose <-> H2O2 + 2-Deoxy-3-keto-D-glucose (SABIO-RK)

Phanerochaete chrysosporium: pyranose oxidase (EC 1.1.3.10).
  O2 + 2-Deoxy-D-glucose => H2O2 + 2-Deoxy-3-keto-D-glucose; rate law Ping Pong Bi Bi; pH 8, 25 °C; kcat/Km(2-Deoxy-D-glucose) 700 ± 60 M^-1 s^-1, Km(2-Deoxy-D-glucose) 0.055 ± 0.0014 M, concentration(O2) 0.00107 M, kcat 40.4 ± 0.4 s^-1
Phlebiopsis gigantea: pyranose oxidase (EC 1.1.3.10), p2ox (Q6UG02). Source: Engineering of pyranose 2-oxidase from Peniophora gigantea towards improved thermostability and catalytic efficiency (PMID 15660220).
  2-Deoxy-D-glucose + O2 => H2O2 + 2-Deoxy-3-keto-D-glucose; tissue mycelium; pH 6.5, 30 °C; kcat/Km(2-Deoxy-D-glucose) 493 M^-1 s^-1, Vmax 7.5e-05 mol s^-1 g^-1, Km(2-Deoxy-D-glucose) 0.0113 M